Ortholog: microRNA 145
KEGG ortholog K16974
Symbol: MIR145

## Pathways
* MicroRNAs in cancer (map05206)

## Functional classification
* KEGG Orthology (KO) > Brite Hierarchies > Protein families: signaling and cellular processes > Exosome
* KEGG Orthology (KO) > Brite Hierarchies > RNA family > Non-coding RNAs
* Exosome > Exosomal RNA > Exosomal RNA of hepatic cancer cells
* Non-coding RNAs > Other eukaryotic RNA > Micro RNA

## Genes in model organisms
* Homo sapiens (human): MIR145
* Mus musculus (house mouse): Mir145a
* Rattus norvegicus (rat): Mir145
* Danio rerio (zebrafish): mir145

## References
* Kitade Y and Akao Y. MicroRNAs and their therapeutic potential for human diseases: microRNAs, miR-143 and -145, function as anti-oncomirs and the application of chemically modified miR-143 as an anti-cancer drug. J Pharmacol Sci 114:276-80 (2010) PMID:20953119
